Drug: Polydextrose (NF)
KEGG drug D05550

## Efficacy
  Food additive

## Cross-references
  CAS: 68424-04-4
  PubChem: 47207214
